Regulator: phosphatidylethanolamine
Type: chemical
Organism: Homo sapiens
Identifier: CHEBI:16038

Targets:
1. phosphatidylethanolamine (chemical) is a component of Inner_mitochondrial_membrane (complex). PMID 25627476
2. phosphatidylethanolamine (chemical) is a component of Outer_mitochondrial_membrane (complex). PMID 25627476